# ribosomal RNA-processing protein 1
KEGG ortholog K14849
Symbol: RRP1

Functional classification:
KEGG Orthology (KO) > Brite Hierarchies > Protein families: metabolism > Protein phosphatases and associated proteins
KEGG Orthology (KO) > Brite Hierarchies > Protein families: genetic information processing > Ribosome biogenesis
Protein phosphatases and associated proteins > Protein serine/threonine phosphatases > Phosphoprotein phosphatases (PPPs) > Protein phosphatase-1 > PP1-interacting proteins (PIPs)
Ribosome biogenesis > Eukaryotic type > Pre-60S particles > Other pre-60S particles

Genes in model organisms:
Homo sapiens (human): RRP1B, RRP1
Mus musculus (house mouse): Rrp1, Rrp1b
Drosophila melanogaster (fruit fly): Nnp-1
Caenorhabditis elegans (nematode): rrp-1
Saccharomyces cerevisiae (budding yeast): RRP1
Arabidopsis thaliana (thale cress): AT5G20600
Rattus norvegicus (rat): Rrp1b, Rrp1
Danio rerio (zebrafish): rrp1
Schizosaccharomyces pombe (fission yeast): nop52
Oryza sativa japonica (Japanese rice): 4337268

References:
Harnpicharnchai P et al. Composition and functional characterization of yeast 66S ribosome assembly intermediates. Mol Cell 8:505-15 (2001) doi:10.1016/S1097-2765(01)00344-6
